Schematic molecular structure of HGF and its receptor, c-Met
The hepatocyte growth factor/c-Met signaling pathway as a therapeutic target to inhibit angiogenesis. Weon-Kyoo You, et al. BMB Rep. ;41(12):833-839. PMC4417610, F1

Schematic molecular structure of HGF and its receptor, c-Met. HGF (A) and c-Met (B) are initially expressed as precursor proteins and are then cleaved to mature heterodimers composed of an alpha- chain subunit and a beta-chain subunit linked by a disulfide bond. Mature HGF is a heterodimer composed of an alpha chain, which contains an N-terminal hairpin domain and four kringle domains, and a beta chain consisting of a serine-protease-like domain without enzymatic activity. Mature c-Met is composed of a glycosylated alpha subunit and a transmembrane beta subunit. The extracellular region of mature c-Met contains a Sema domain, a cysteine-rich Met-related sequence (MRS) domain, and four immunoglobulin-like structure domain. The intracellular region is composed of a juxtamembrane domain, a tyrosine kinase domain, and a C-terminal regulatory tail.

Candidate Homo sapiens genes, from OCR of the figure and alias matching: SLTM, DEFA1, BLVRB, HGF, FCGRT, TYR, PQBP1
